Triosephosphate isomerase (gene TPIA, UniProt Q83GI1, HMDBP13293); also called TIM, TPI, Triose-phosphate isomerase

Organism: Tropheryma whipplei str. Twist
EC: 5.3.1.1
Specific function: Involved in the gluconeogenesis. Catalyzes stereospecifically the conversion of dihydroxyacetone phosphate (DHAP) to D-glyceraldehyde-3-phosphate (G3P).
Domains: TIM (PF00121)

Reactions
Glyceraldehyde 3-phosphate = Dihydroxyacetone phosphate (experimental data; R01015)

Pathways
Biosynthesis of amino acids (map01230); Biosynthesis of secondary metabolites (map01110); Carbon metabolism (map01200); Fructose and mannose metabolism (map00051); gluconeogenesis; glycolysis; Glycolysis / Gluconeogenesis (map00010); Microbial metabolism in diverse environments (map01120)

Gene Ontology
Biological process: gluconeogenesis; glycolysis
Cellular component: cytoplasm
Molecular function: triose-phosphate isomerase activity

References
PMID 12902375